Left side:
- pre-pseudomonine: CHEBI:196949; formula C16H18N4O4, charge 0; SMILES C[C@H]1OC(c2ccccc2O)=N[C@@H]1C(=O)N(O)CCc1c[nH]cn1
Right side:
- pseudomonine: CHEBI:196587; formula C16H18N4O4, charge 0; SMILES C[C@@H]1ON(CCc2c[nH]cn2)C(=O)[C@H]1NC(=O)c1ccccc1O
Reaction SMILES (left to right): C[C@H]1OC(C2=C(O)C=CC=C2)=N[C@@H]1C(=O)N(O)CCC1=CNC=N1>>C[C@@H]1ON(CCC2=CNC=N2)C(=O)[C@H]1NC(=O)C1=CC=CC=C1O
Status: approved, chemically balanced.

Literature: PMID:18710233

These participants make up RHEA:77239: pre-pseudomonine = pseudomonine
Cross-references: MetaCyc RXN-19433
Comment: This reaction can occur spontaneously
